L-methionine biosynthesis via de novo pathway in Cupriavidus metallidurans (strain ATCC 43123 / DSM 2839 / NBRC 102507 / CH34) (Ralstonia metallidurans)

Class: Amino-acid biosynthesis

Sub-pathway: O-succinyl-L-homoserine from L-homoserine
Step 1 of 1: Homoserine O-succinyltransferase, gene metXS (Rmet_0143), UniProt Q1LS47, EC 2.3.1.46
  L-homoserine + succinyl-CoA = O-succinyl-L-homoserine + CoA [RHEA:22008]
  Location: Cytoplasm
  Function: Transfers a succinyl group from succinyl-CoA to L-homoserine, forming succinyl-L-homoserine.
  Evidence for the pathway: by sequence model
